Candidate Homo sapiens genes, from OCR of the figure and alias matching: EGF, EGFR, GRB2

Caption: Molecular mechanisms through the Epidermal Growth Factor Receptor pathway. This figure shows EGFR ligands binding with their receptor and triggering mechanisms toward downstream intracellular signaling throughout the PLCγ, PI3K, Ras/Raf/MEK/ERK, STATs pathways leading to proliferation, metastasis, autocrine feedback, and survival (Adapted from reference 7 with permission). EGFR: Epidermal growth factor receptor; Shc: Src homologous and collagen protein; PCL-γ: Phospholipase Cγ; PI3K: Phosphatidylinositol 3-kinase; STATs: Signal transducer and activator of transcriptions; PKC: Protein kinase C; Grb2: Growth factor receptor bound protein 2; SOS: Guanine nucleotide exchange factor sos; MAPK:mitogen-activated protein kinase
Paper: Epidermal growth factor receptor and K-Ras in non-small cell lung cancer-molecular pathways involved and targeted therapies. Ramon Andrade de Mello, et al. World J Clin Oncol. 2011 Nov 10;2(11):367-376. PMC3215775, F1
Pathway figure: Molecular mechanisms through the Epidermal Growth Factor Receptor pathway
